Causal activity model. Organism: Danio rerio.

1. activity of man1a2 [mutant phenotype: PMID 33192543]
   is causally upstream of or within intrahepatic bile duct development [mutant phenotype: PMID 33192543]
2. activity of arf6a [genetic interaction: PMID 33192543]
   is causally upstream of or within intrahepatic bile duct development [genetic interaction: PMID 33192543]
3. activity of arf6b [genetic interaction: PMID 33192543]
   is causally upstream of or within intrahepatic bile duct development [genetic interaction: PMID 33192543]
4. activity of man1a2 [mutant phenotype: PMID 33192543]
   is causally upstream of or within determination of liver left/right asymmetry [mutant phenotype: PMID 33192543]
5. activity of man1a2 [mutant phenotype: PMID 33192543]
   is causally upstream of or within determination of pancreatic left/right asymmetry [mutant phenotype: PMID 33192543]
6. activity of man1a2 [mutant phenotype: PMID 33192543]
   is causally upstream of or within determination of heart left/right asymmetry [mutant phenotype: PMID 33192543]
7. activity of man1a2 [mutant phenotype: PMID 33192543]
   is causally upstream of or within regulation of cilium assembly [mutant phenotype: PMID 33192543]
Other statements:
- intrahepatic bile duct development
- man1a2
- molecular_function

Gene products: arf6a, arf6b, man1a2

Model: Intrahepatic bile duct development enabled by man1a2, arf6a, and arf6b Drer